MNXR94975: Phenylacetyl CoA oxygenase/reductase

Reaction: phenylacetyl-CoA + H2 + O2 = 2 3 Dihydroxy 2 3 dihydrophenylacetyl CoA
Not balanced or not checked.
Compounds:
- phenylacetyl-CoA (MNXM1104563; chebi:57390), C29H38N7O17P3S, charge -4, SMILES CC(C)(COP(=O)([O-])OP(=O)([O-])OC[C@H]1O[C@@H](N2C=NC3=C2N=CN=C3N)[C@H](O)[C@@H]1OP(=O)([O-])[O-])[C@@H](O)C(=O)NCCC(=O)NCCSC(=O)CC1=CC=CC=C1
- H2 (MNXM1108018; chebi:18276), H2, charge 0, SMILES [H][H]
- O2 (MNXM735438; chebi:15379), O2, charge 0, SMILES O=O
- 2 3 Dihydroxy 2 3 dihydrophenylacetyl CoA (MNXM148613; biggM:3dhphaccoa)

The same reaction in each source database:
- BiGG 3PHACOAOR (Phenylacetyl CoA oxygenase/reductase): 2 3 Dihydroxy 2 3 dihydrophenylacetyl CoA C29H40N7O19P3S = Hydrogen + O2 O2 + Phenylacetyl-CoA
